Candidate Homo sapiens genes, from OCR of the figure and alias matching: JAG1, NANOG, PAK1, DKK1, BMP4

Caption: The influence of chosen compounds/proteins on the Wnt signaling pathway which are under consideration as either potential therapeutic targets (continuous line) or potential therapeutic/adjuvant agents (dotted line).
Paper: Therapeutic strategies against cancer stem cells in human colorectal cancer. Magdalena Szaryńska, et al. Oncol Lett. 2017 Dec;14(6):7653-7668. PMC5727596, Figure 2
Pathway figure: Influence of chosen compounds/proteins on the Wnt signaling pathway which are under consideration as either potential therapeutic targets (continuous line) or potential therapeutic/adjuvant agents (dotted line)
